Pathway: NAD(+) biosynthesis
Organism: Gallus gallus (Chicken)

Class: Cofactor biosynthesis

Sub-pathway: NAD(+) from deamido-NAD(+) (L-Gln route)
Step 1 of 1: Glutamine-dependent NAD(+) synthetase, gene NADSYN1, UniProt Q5ZMA6, EC 6.3.5.1
  deamido-NAD(+) + L-glutamine + ATP + H2O => L-glutamate + AMP + diphosphate + NAD(+) + H(+) [RHEA:24384]
  Function: Catalyzes the final step of the nicotinamide adenine dinucleotide (NAD) de novo synthesis pathway, the ATP-dependent amidation of deamido-NAD using L-glutamine as a nitrogen source.
  Evidence for the pathway: by similarity
